SLC17A2 (Homo sapiens): relations recorded in HumanCyc
Pathway Commons derived these pairs by rule from the database's reactions. Any PMIDs belong to those reactions, and may not test the pair.

SLC17A2 catalyses a step that follows the step catalysed by ATP1A1 [PMID 8815811, 8833915, 9159180, 10456317, 12750889, 12759754 and 1 more]; ATP1A2 [PMID 8815811, 8833915, 9159180, 10456317, 12750889, 12759754 and 1 more]; ATP1A3 [PMID 8815811, 8833915, 9159180, 10456317, 12750889, 12759754 and 1 more]; ATP1A4 [PMID 8815811, 8833915, 9159180, 10456317, 12750889, 12759754 and 1 more]; ATP1B1 [PMID 8815811, 8833915, 9159180, 10456317, 12750889, 12759754 and 1 more]; ATP1B2 [PMID 8815811, 8833915, 9159180, 10456317, 12750889, 12759754 and 1 more]; ATP1B3 [PMID 8815811, 8833915, 9159180, 10456317, 12750889, 12759754 and 1 more]; FXYD2; NKAIN1; NKAIN2; NKAIN3; NKAIN4; SLC24A2 [PMID 8815811, 9478004, 10484410, 10662833, 11294880, 12379639 and 4 more]; SLC24A3 [PMID 8815811, 9478004, 10484410, 10662833, 11294880, 12379639 and 4 more]; SLC24A4; SLC24A5; SLC8A1; SLC8A2 [PMID 2484986, 8815811, 12406570, 12750889, 12759754, 12811560].
SLC17A2 catalyses a step that precedes the step catalysed by ATP1A1 [PMID 8815811, 8833915, 9159180, 10456317, 12750889, 12759754 and 1 more]; ATP1A2 [PMID 8815811, 8833915, 9159180, 10456317, 12750889, 12759754 and 1 more]; ATP1A3 [PMID 8815811, 8833915, 9159180, 10456317, 12750889, 12759754 and 1 more]; ATP1A4 [PMID 8815811, 8833915, 9159180, 10456317, 12750889, 12759754 and 1 more]; ATP1B1 [PMID 8815811, 8833915, 9159180, 10456317, 12750889, 12759754 and 1 more]; ATP1B2 [PMID 8815811, 8833915, 9159180, 10456317, 12750889, 12759754 and 1 more]; ATP1B3 [PMID 8815811, 8833915, 9159180, 10456317, 12750889, 12759754 and 1 more]; FXYD2; NKAIN1; NKAIN2; NKAIN3; NKAIN4; SLC24A2 [PMID 8815811, 9478004, 10484410, 10662833, 11294880, 12379639 and 4 more]; SLC24A3 [PMID 8815811, 9478004, 10484410, 10662833, 11294880, 12379639 and 4 more]; SLC24A4; SLC24A5; SLC8A1; SLC8A2 [PMID 2484986, 8815811, 12406570, 12750889, 12759754, 12811560].
SLC17A2 controls transport of the chemical sodium(1+).